Organism: Pseudomonas aeruginosa PAO1
Location: Cytoplasm
General function: Involved in metabolic process
Specific function: Catalyzes the reversible conversion of 3- phosphohydroxypyruvate to phosphoserine and of 3-hydroxy-2-oxo-4- phosphonooxybutanoate to phosphohydroxythreonine. Is involved in both pyridoxine and serine biosynthesis

## Metabolites
2-Oxo-3-hydroxy-4-phosphobutanoic acid; alpha-Ketoglutarate; DL-O-Phosphoserine; L-Glutamate; O-Phospho-4-hydroxy-L-threonine; Oxoglutaric acid; Phosphohydroxypyruvic acid; Phosphoserine

## Gene Ontology
Function: binding; catalytic activity; cofactor binding; pyridoxal phosphate binding
Process: cellular amino acid and derivative metabolic process; cellular amino acid metabolic process; cellular metabolic process; L-serine biosynthetic process; L-serine metabolic process; metabolic process; serine family amino acid metabolic process

Protein: Phosphoserine aminotransferase (serC, PA3167); also called Phosphohydroxythreonine aminotransferase, PSAT